Enzymatic conversion of lipid I to lipid II
Synthesis of Substrates and Biochemical Probes for Study of the Peptidoglycan Biosynthetic Pathway. Radha S. Narayan, et al. European J Org Chem. ;2007(9):1399-1414. PMC2597805, SF7
